Protein lipoylation via endogenous pathway in Coccidioides posadasii (strain C735) (Valley fever fungus)

Class: Protein modification

Sub-pathway: protein N(6)-(lipoyl)lysine from octanoyl-[acyl-carrier-protein]
Step 2 of 2: Lipoyl synthase, mitochondrial, gene CPC735_057610, UniProt C5PIN8, EC 2.8.1.8
  [[Fe-S] cluster scaffold protein carrying a second [4Fe-4S](2+) cluster] + N(6)-octanoyl-L-lysyl-[protein] + 2 oxidized [2Fe-2S]-[ferredoxin] + 2 S-adenosyl-L-methionine + 4 H(+) = [[Fe-S] cluster scaffold protein] + N(6)-[(R)-dihydrolipoyl]-L-lysyl-[protein] + 4 Fe(3+) + 2 hydrogen sulfide + 2 5'-deoxyadenosine + 2 L-methionine + 2 reduced [2Fe-2S]-[ferredoxin] [RHEA:16585]
  Cofactors: [4Fe-4S] cluster
  Location: Mitochondrion
  Function: Catalyzes the radical-mediated insertion of two sulfur atoms into the C-6 and C-8 positions of the octanoyl moiety bound to the lipoyl domains of lipoate-dependent enzymes, thereby converting the octanoylated domains into lipoylated derivatives.
  Evidence for the pathway: by sequence model
